A ubiquitin-binding protein FAAP20 links RNF8-mediated ubiquitination to the Fanconi anemia DNA Repair network
A ubiquitin-binding protein FAAP20 links RNF8-mediated ubiquitination to the Fanconi anemia DNA Repair network. Zhijiang Yan, et al. Mol Cell. ;47(1):61-75. PMC3398238, F7

The first pathway is replication-independent and controlled by the RNF8-FAAP20 cascade. In keeping with the literature on the activation of the DNA damage response by DSBs, ICLs may activate ATR, which can phosphorylate MDC1 and FANC proteins. RNF8 and UBC13 are recruited to initiate K63-linked polyubiquitination of histone H2A and other substrates (marked by “X”) in surrounding chromatin, which are recognized by the UBZ domain of FAAP20 to trigger the recruitment of FA core complex. The FA ID complex is recruited possibly by interacting with the FA core complex. The second pathway is replication-dependent and governed by FANCM-MHF-FAAP24 complex. In S-phase, FANCM-MHF-FAAP24 complex recognizes ICL-stalled replication forks, activates ATR (), and recruits the FA core complex by direct protein-protein interactions. Both pathways lead to FANCD2 monoubiquitination, the key step of the FA network (see also ).

Possible Homo sapiens genes, matched automatically to the figure's text: FANCM, FAAP24, ATR, RNF8, MDC1, FANCD2
